STK4
Organism: Homo sapiens

Complexes listed under this subunit:
1. STK4, RASSF5 [PDB; PDB:4oh8]
2. STK4 x2, RNF31 x2 [PDB; PDB:9iic]
3. STK4, MOB1A [PDB; PDB:5twg, PDB:5twh]
4. MST1-SAV1 complex: STK4, SAV1 [CORUM; PMID 16930133]
5. DLG5-MST1-MST2 complex: STK4, STK3, DLG5 [CORUM; PMID 28087714]
6. STK4 x2 [PDB; PDB:6yat, PDB:4nr2, PDB:7cea, PDB:8paw, PDB:3com, PDB:8pav, PDB:2jo8, PDB:8a5j]